Pathway figure: Bisdemethoxycurcumin exerts pro-apoptotic effects in human pancreatic adenocarcinoma cells through mitochondrial dysfunction and a GRP78-dependent pathway
Paper: Bisdemethoxycurcumin exerts pro-apoptotic effects in human pancreatic adenocarcinoma cells through mitochondrial dysfunction and a GRP78-dependent pathway. Haopeng Yang, et al. Oncotarget. 2016 Dec 13;7(50):83641-83656. PMC5347794, Figure 9
Text mining of the figure suggests these Homo sapiens genes: GEM, EIF2A, GRP, BAX

Caption: On one hand, BDMC promotes cell death by inducing mitochondrial dysfunction, activates GRP78, and facilitates cell transition from ER stress to apoptosis. On the other hand, BDMC inhibits DJ-1 and prohibitin, and dispels GEM-induced chemoresistance in pancreatic cancer cell.
